Pathway figure: Dual RNA Sequencing Analysis of Bacillus amyloliquefaciens and Sclerotinia sclerotiorum During Infection of Soybean Seedlings by S. sclerotiorum Unveils Antagonistic Interactions
Paper: Dual RNA Sequencing Analysis of Bacillus amyloliquefaciens and Sclerotinia sclerotiorum During Infection of Soybean Seedlings by S. sclerotiorum Unveils Antagonistic Interactions. Yunqing Cheng, et al. Front Microbiol. 2022;13:924313. PMC9260588, F9

Caption: B. amyloliquefaciens differentially expressed genes (DEGs) in citrate cycle (ko00020) KEGG pathway. The genes with red/blue border in the figure were DEGs identified by dual RNA sequencing analysis, where red represents up-regulated genes and blue represents down-regulated genes.
